tmsb4x (ZFIN:ZDB-GENE-030131-8304)
GO-CAM causal activity model. Organism: Danio rerio.

Annotated activities:
- tmsb4x acts causally upstream of or within atrioventricular canal development [mutant phenotype: PMID 24732964]
- tmsb4x acts causally upstream of or within atrioventricular valve morphogenesis [mutant phenotype: PMID 24732964]
- tmsb4x acts causally upstream of or within heart looping [mutant phenotype: PMID 24732964]